OptFlux repository model iCyn731: superpathway of chorismate metabolism
Organism: an organism that the file does not name
1 reaction and 1 gene.
The model file names no subsystems; reactions are grouped by the subsystem or pathway that their identifiers have in BiGG, VMH, KEGG or MetaCyc, so a group may be only a fragment of its pathway.

1. GTP cyclohydrolase I (rxn00299), EC 3.5.4.16
   H2O + GTP => H+ + Formate + 7,8-Dihydroneopterin 3'-triphosphate  (cytosol)
   Genes: Cyan7425_0402